Target: DGKQ
Organism: Homo sapiens
Identifier: P52824
Protein name: Diacylglycerol kinase theta

Regulation collected from pathway and interaction resources:
- NR5A1 (Steroidogenic factor 1) induces transcription of DGKQ [ExTRI, GOA, NTNU.Curated; PMID 17664281, 23610160]
- NR1H4 (Bile acid receptor) induces transcription of DGKQ [GOA; PMID 23767959]
- SREBF1 (Sterol regulatory element-binding protein 1) induces transcription of DGKQ [ExTRI, NTNU.Curated; PMID 23610160]

Intercellular roles and location: intracellular, plasma membrane, transmembrane